Signaling in Macrophage Activation (SBML model, repository sybila/biodivine-boolean-models) (part 2 of 4)

Publication: PMID 18433497

BACKGROUND: The complex yet flexible cellular response to pathogens is orchestrated by the interaction of multiple signalling and metabolic pathways. The molecular regulation of this response has been studied in great detail but comprehensive and unambiguous diagrams describing these events are generally unavailable. Four key signalling cascades triggered early-on in the innate immune response are the toll-like receptor, interferon, NF-kappaB and apoptotic pathways, which co-operate to defend cells against a given pathogen. However, these pathways are commonly viewed as separate entities rather than an integrated network of molecular interactions. RESULTS: Here we describe the construction of a logically represented pathway diagram which attempts to integrate these four pathways central to innate immunity using a modified version of the Edinburgh Pathway Notation. The pathway map is available in a number of electronic formats and editing is supported by yEd graph editor software. CONCLUSION: The map presents a powerful visual aid for interpreting the available pathway interaction knowledge and underscores the valuable contribution well constructed pathway diagrams make to communicating large amounts of molecular interaction data. Furthermore, we discuss issues with the limitations and scalability of pathways presented in this fashion, explore options for automated layout of large pathway networks and demonstrate how such maps can aid the interpretation of functional studies.

- NFKB2p100_NFKB2p100_Ub [cytosol]: symbol S_123; initial 0; levels 0-1
- CXCL10gene [cytosol]: symbol S_124; initial 0; levels 0-1. Uniprot ID: P02778
- RELB [cytosol]: symbol S_125; initial 0; levels 0-1. Uniport ID: Q01201
- ENDOGmitochondria [cytosol]: symbol S_126; initial 0; levels 0-1. Uniprot ID: Q14249
- TNF_TNFRSF1A_FADD_TRADD [cytosol]: symbol S_127; initial 0; levels 0-1
- IPARP [cytosol]: symbol S_128; initial 0; levels 0-1
- EP300 [cytosol]: symbol S_129; initial 0; levels 0-1. Uniprot ID: Q09472
- IL1R1 [cytosol]: symbol S_130; initial 0; levels 0-1. Uniprot ID: P14778
- BCL3 [cytosol]: symbol S_131; initial 0; levels 0-1. Uniprot ID: P20749
- TLR2 [cytosol]: symbol S_132; initial 0; levels 0-1. Uniport ID: O60603
- RIPK3 [cytosol]: symbol S_133; initial 0; levels 0-1. Uniport ID: Q9Y572
- ILIB_IL1R1_MYD88_IRAK1_IRAK4_TRAF6 [cytosol]: symbol S_134; initial 0; levels 0-1
- IRF5_IRF5cytoplasm [cytosol]: symbol S_135; initial 0; levels 0-1. Uniprot ID: Q13568
- FASgene [cytosol]: symbol S_136; initial 0; levels 0-1. Uniprot ID: P25445
- IRAK1 [cytosol]: symbol S_137; initial 0; levels 0-1. Uniprot ID: P51617
- IRF8 [cytosol]: symbol S_139; initial 0; levels 0-1. Uniprot ID: Q02556
- TLR7_MYD88_TRAF6_IRF5 [cytosol]: symbol S_140; initial 0; levels 0-1. Uniprot ID: Q9NYK1 Uniprot ID: Q99836 Uniprot ID: Q9Y4K3
- LPS [cytosol]: symbol S_141; initial 0; levels 0-1
- Apoptosis [cytosol]: symbol S_142; initial 0; levels 0-1. Represents the cell event: apoptosis [1, 2].
- DFFA [cytosol]: symbol S_143; initial 0; levels 0-1. Uniprot ID: O00273
- STAT1_STAT1_IRF9nucleus [cytosol]: symbol S_144; initial 0; levels 0-1
- IFNAgene [cytosol]: symbol S_146; initial 0; levels 0-1
- CYCSmytochondria [cytosol]: symbol S_147; initial 0; levels 0-1
- BCL2 [cytosol]: symbol S_148; initial 0; levels 0-1. B-Cell CLL/lymphoma 2 UniProt ID: P10415 Gene Name: BCL2 Gene ID: 596
- MYD88 [cytosol]: symbol S_149; initial 0; levels 0-1. Myeloid differentiation primary response 88 [Homo sapiens(human)] Uniprot ID: Q99836
- OAS1gene [cytosol]: symbol S_150; initial 0; levels 0-1. Uniprot ID: P00973
- IRF7_IRF7cytoplasm [cytosol]: symbol S_151; initial 0; levels 0-1
- STAT1_STAT1nucleus_p1 [cytosol]: symbol S_152; initial 0; levels 0-1
- ProCASP2 [cytosol]: symbol S_153; initial 0; levels 0-1
- CASP3nucleus [cytosol]: symbol S_154; initial 0; levels 0-1
- EIF2AK2gene [cytosol]: symbol S_155; initial 0; levels 0-1. Uniprot ID: P19525
- STAT1 [cytosol]: symbol S_156; initial 0; levels 0-1. Signal transducer and activator of transcription 1 Uniport ID: P42224 Gene Name: STAT1
- CD40 [cytosol]: symbol S_157; initial 0; levels 0-1
- IRF5_IRF7cytoplasm [cytosol]: symbol S_158; initial 0; levels 0-1. Uniprot ID: Q13568 Uniprot ID: Q92985
- cLMNA [cytosol]: symbol S_159; initial 0; levels 0-1
- TLR3_TICAM1_TICAM2_RIPK1 [cytosol]: symbol S_160; initial 0; levels 0-1. Uniprot ID: O15455 Uniprot ID: Q8IUC6 Uniprot ID: Q86XR7 Uniprot ID: Q13546
- EIF2S1 [cytosol]: symbol S_161; initial 0; levels 0-1. Uniprot ID: P05198
- Fragmented_DNAnucleus [cytosol]: symbol S_162; initial 0; levels 0-1
- IRF4 [cytosol]: symbol S_163; initial 0; levels 0-1. Uniprot ID: Q15306
- HIST2H4gene [cytosol]: symbol S_164; initial 0; levels 0-1. Uniprot ID: P62805
- CBP [cytosol]: symbol S_166; initial 0; levels 0-1. membrane-anchored scaffold protein for Csk
- DIABLOcytoplasm [cytosol]: symbol S_167; initial 0; levels 0-1. Uniprot ID: Q9NR28
- BAK1gene [cytosol]: symbol S_168; initial 0; levels 0-1. Uniprot ID: Q16611
- STAT1_STAT1nucleus_p2 [cytosol]: symbol S_169; initial 0; levels 0-1
- IRF5 [cytosol]: symbol S_170; initial 0; levels 0-1. Uniprot ID: Q13568
- TLR2_TLR6_TOLLIP_MYD88_IRAK1_IRAK4 [cytosol]: symbol S_171; initial 0; levels 0-1. Uniprot ID: O60603 Uniprot ID: Q9Y2C9 Uniprot ID: Q9H0E2 Uniprot ID: Q99836 Uniprot ID: O43187 Uniprot ID: P51617 Uniprot ID: Q9NWZ3
- Ub [cytosol]: symbol S_172; initial 0; levels 0-1. Uniprot ID: Q92890
- ISGF3nucleus [cytosol]: symbol S_173; initial 0; levels 0-1. Uniport ID: Q00978
- IRAK2 [cytosol]: symbol S_174; initial 0; levels 0-1. Interleukin-1 receptor-associated kinase 2 [Homo sapiens (human)] Uniprot ID: O43187
- PLSCR1gene [cytosol]: symbol S_175; initial 0; levels 0-1. Uniprot ID: O15162
- CXCL11gene [cytosol]: symbol S_176; initial 0; levels 0-1. Uniprot ID: O14625
- IRF3_IRF7cytoplasm [cytosol]: symbol S_177; initial 0; levels 0-1. Uniprot ID: Q14653 Uniprot ID: Q92985
- STAT1gene [cytosol]: symbol S_178; initial 0; levels 0-1. Uniport ID: P42224
- DNA_Fragmentation [cytosol]: symbol S_179; initial 0; levels 0-1
- NFKB2p100_RELB_Ub [cytosol]: symbol S_180; initial 0; levels 0-1
- TNFRSF1A [cytosol]: symbol S_181; initial 0; levels 0-1. Uniprot ID: P19438
- EIF2AK2cytoplasm [cytosol]: symbol S_182; initial 0; levels 0-1. Uniprot ID: P19525
- TLR6 [cytosol]: symbol S_183; initial 0; levels 0-1. Uniprot ID: Q9Y2C9
- IRF3_IRF3cytoplasm [cytosol]: symbol S_184; initial 0; levels 0-1. Uniprot ID: Q14653
- G1P2gene [cytosol]: symbol S_185; initial 0; levels 0-1. Uniprot ID: P05161
- TNFRSF10A [cytosol]: symbol S_186; initial 0; levels 0-1. Uniport ID: O00220
- IFNAR2 [cytosol]: symbol S_187; initial 0; levels 0-1. Uniprot ID: P48551
- TLR5_MYD88_IRAK1_IRAK4_TRAF6 [cytosol]: symbol S_188; initial 0; levels 0-1. Uniprot ID: O60602 Uniprot ID: Q99836 Uniprot ID: O43187 Uniprot ID: P51617 Uniprot ID: Q9NWZ3 Uniprot ID: Q9Y4K3
- TP53cytoplasm [cytosol]: symbol S_189; initial 0; levels 0-1. Uniprot ID: P04637
- Proteasome [cytosol]: symbol S_190; initial 0; levels 0-1
- Flagellin [cytosol]: symbol S_191; initial 0; levels 0-1
- IKBKE [cytosol]: symbol S_192; initial 0; levels 0-1. Uniprot ID: Q14164
- ProCASP10 [cytosol]: symbol S_193; initial 0; levels 0-1
- ISGF3cytoplasm [cytosol]: symbol S_195; initial 0; levels 0-1. Uniport ID: Q00978
- NFKB2p52_NFKB2p52nucleus [cytosol]: symbol S_196; initial 0; levels 0-1. Uniprot ID: Q00653
- CASP1 [cytosol]: symbol S_197; initial 0; levels 0-1. Uniprot ID: P29466
- BIRC3gene [cytosol]: symbol S_199; initial 0; levels 0-1. Uniprot ID: Q13489
- HTRA2mitochondria [cytosol]: symbol S_200; initial 0; levels 0-1. Uniprot ID: O43464
- CASP9 [cytosol]: symbol S_201; initial 0; levels 0-1. Caspase 9, apoptosis-related cysteine peptidase [Homo sapiens (human)]
- TNFRSF10B [cytosol]: symbol S_202; initial 0; levels 0-1. Uniport ID: O14763
- PRKRA [cytosol]: symbol S_203; initial 0; levels 0-1. Uniprot ID: O75569
- IDFFA [cytosol]: symbol S_204; initial 0; levels 0-1
- RELA_p65 [cytosol]: symbol S_205; initial 0; levels 0-1
- TNFRSF1B [cytosol]: symbol S_206; initial 0; levels 0-1. Uniprot ID: P20333
- CASP7cytoplasm [cytosol]: symbol S_207; initial 0; levels 0-1. Uniprot ID: P55210
- CD40_CD40LG_TRAF3 [cytosol]: symbol S_208; initial 0; levels 0-1. Uniprot ID: P25942 Uniprot ID: P29965 Uniprot ID: Q13114
- HSPA1A [cytosol]: symbol S_209; initial 0; levels 0-1. Uniprot ID: P08107
- BIRC4gene [cytosol]: symbol S_210; initial 0; levels 0-1. Uniprot ID: P98170
- TLR7 [cytosol]: symbol S_211; initial 0; levels 0-1. Uniprot ID: Q9NYK1
- PRKCZ [cytosol]: symbol S_212; initial 0; levels 0-1. Uniprot ID: Q05513
- IRF3_IRF5nucleus [cytosol]: symbol S_213; initial 0; levels 0-1. Uniprot ID: Q14653 Uniprot ID: Q13568
- FASLG_FAS_FADD_FAF1_DAXX [cytosol]: symbol S_214; initial 0; levels 0-1. Uniprot ID: P48023 Uniprot ID: P25445 Uniprot ID: Q13158 Uniprot ID: Q9UNN5 Uniprot ID: Q9UER7
- TNFSF13B_TNFRSF17 [cytosol]: symbol S_215; initial 0; levels 0-1. Uniprot ID: Q9Y275 Uniprot ID: Q02223
- PMAIPgene [cytosol]: symbol S_216; initial 0; levels 0-1. Uniprot ID: Q13794
- IFIT2gene [cytosol]: symbol S_217; initial 0; levels 0-1. Uniprot ID: P09913
- FASLG_FAS [cytosol]: symbol S_218; initial 0; levels 0-1. Uniprot ID: P48023 Uniprot ID: P25445
- IRF5_IRF7nucleus [cytosol]: symbol S_219; initial 0; levels 0-1. Uniprot ID: Q13568 Uniprot ID: Q92985
- NFKB2p52_NFKB2p52cytoplasm [cytosol]: symbol S_220; initial 0; levels 0-1. Uniprot ID: Q00653
- TNF_IKBKG_Complex [cytosol]: symbol S_221; initial 0; levels 0-1
- DIABLOmitochondria [cytosol]: symbol S_222; initial 0; levels 0-1
- BCL2_BAX [cytosol]: symbol S_223; initial 0; levels 0-1. Uniprot ID: P10415 Uniprot ID: Q07812
- TLR4 [cytosol]: symbol S_224; initial 0; levels 0-1. Uniprot ID: O00206
- TICAM2 [cytosol]: symbol S_225; initial 0; levels 0-1. Uniprot ID: Q86XR7
- TNF_TNFRSF1B_TRAF2 [cytosol]: symbol S_226; initial 0; levels 0-1
- TRAF2gene [cytosol]: symbol S_227; initial 0; levels 0-1. Uniport ID: Q12933
- PTPN2 [cytosol]: symbol S_228; initial 0; levels 0-1. Uniprot ID: P17706
- CHUK [cytosol]: symbol S_229; initial 0; levels 0-1. Uniprot ID: O15111
- TP53nucleus [cytosol]: symbol S_230; initial 0; levels 0-1. Uniprot ID: P04637
- NFKBIA [cytosol]: symbol S_231; initial 0; levels 0-1. Uniprot ID: P25963
- PDCD8cytoplasm [cytosol]: symbol S_232; initial 0; levels 0-1. Uniport ID: O95831
- NFKB2p100_NFKB2p100cytoplasm [cytosol]: symbol S_233; initial 0; levels 0-1. Uniprot ID: Q00653
- TLR9_MYD88_TRAF6_IRF5 [cytosol]: symbol S_234; initial 0; levels 0-1
- CYBBgene [cytosol]: symbol S_235; initial 0; levels 0-1. Uniprot ID: P04839
- IRF1_IRF1cytoplasm [cytosol]: symbol S_236; initial 0; levels 0-1. Uniprot ID: P10914
- CCL5gene [cytosol]: symbol S_237; initial 0; levels 0-1. Uniprot ID: P13501
- HTRA2cytoplasm [cytosol]: symbol S_238; initial 0; levels 0-1. Uniprot ID: O43464
- NFKB1_p50 [cytosol]: symbol S_239; initial 0; levels 0-1
- TLR1_TLR2 [cytosol]: symbol S_240; initial 0; levels 0-1
- CIITAgene [cytosol]: symbol S_241; initial 0; levels 0-1. Uniprot ID: P33076
- TLR9_MYD88_IRAK1_IRAK4_TRAF6 [cytosol]: symbol S_242; initial 0; levels 0-1. Uniprot ID: Q9NR96 Uniprot ID: Q99836 Uniprot ID: P51617 Uniprot ID: Q9NWZ3 Uniprot ID: Q9Y4K3
- Viral_Bacterial_CpG [cytosol]: symbol S_243; initial 0; levels 0-1
- EIF2AK2_PRKRA [cytosol]: symbol S_244; initial 0; levels 0-1. Uniprot ID: P19525 Uniprot ID: Q4V8C7
- BID [cytosol]: symbol S_245; initial 0; levels 0-1. BH3 interacting domain death agonist [Homo sapiens (human)] UniProt Accession ID: P55957
- TRAF1gene [cytosol]: symbol S_246; initial 0; levels 0-1. Uniport iD: Q13077
- IFNB1gene [cytosol]: symbol S_247; initial 0; levels 0-1. Uniprot ID: P01574
- TNFSF10_TNFSF10B [cytosol]: symbol S_248; initial 0; levels 0-1
- IFNAR [cytosol]: symbol S_249; initial 0; levels 0-1. Uniprot ID: P17181 Uniprot ID: P48551
- ICAM1gene [cytosol]: symbol S_250; initial 0; levels 0-1. Uniprot ID: P05362
- TRAF3 [cytosol]: symbol S_251; initial 0; levels 0-1. Uniprot ID: Q13114
- CXCL9gene [cytosol]: symbol S_252; initial 0; levels 0-1. Uniprot ID: Q07325
- BIRC4cytoplasm [cytosol]: symbol S_253; initial 0; levels 0-1
- ENDOGcytoplasm [cytosol]: symbol S_254; initial 0; levels 0-1. Uniprot ID: Q14249
- HLA_Bgene [cytosol]: symbol S_256; initial 0; levels 0-1
- BCL2L1mitochondria [cytosol]: symbol S_257; initial 0; levels 0-1. Uniprot ID: Q07817
- Diacyl_Lipopeptides [cytosol]: symbol S_258; initial 0; levels 0-1. Uniprot ID: Q14185
- CYCScytoplasm [cytosol]: symbol S_259; initial 0; levels 0-1. Uniprot ID: P99999
- CASP4 [cytosol]: symbol S_260; initial 0; levels 0-1. Uniprot ID: P49662
- SPI1 [cytosol]: symbol S_261; initial 0; levels 0-1. Uniport ID: P17947
- BAX [cytosol]: symbol S_263; initial 0; levels 0-1. BAX represents BAX (or BAK) activation by insertion into the outer membrane of mitochondria and oligomerization [1]. BCL2-associated X protein [
- RPS6KA5 [cytosol]: symbol S_264; initial 0; levels 0-1. Uniport ID: O75582
- TLR3_TICAM1_TICAM2_RIPK1_RIPK3 [cytosol]: symbol S_266; initial 0; levels 0-1. Uniprot ID: O15455 Uniprot ID: Q8IUC6 Uniprot ID: Q86XR7 Uniprot ID: Q13546 Uniprot ID: Q9Y572
- TLR3_TLR3 [cytosol]: symbol S_267; initial 0; levels 0-1. Uniprot ID: O15455
- SP100gene [cytosol]: symbol S_268; initial 0; levels 0-1. Uniprot ID: P23497
- TLR4_TICAM1_TICAM2 [cytosol]: symbol S_269; initial 0; levels 0-1. Uniprot ID: O00206 Uniprot ID: Q8IUC6 Uniprot ID: Q86XR7
- CASP7nucleus [cytosol]: symbol S_270; initial 0; levels 0-1
- CKII [cytosol]: symbol S_271; initial 0; levels 0-1. Uniprot ID: P19784
- ILIB_IL1R1_MYD88_IRAK1_IRAK4 [cytosol]: symbol S_272; initial 0; levels 0-1